A KEGG ortholog group

Reactions catalysed
* gamma-L-Glutamyl-[acp] <=> 4-Aminobutyryl-[acp] + CO2 (R08907)

Pathways
* Neomycin, kanamycin and gentamicin biosynthesis (map00524)
* Biosynthesis of secondary metabolites (map01110)

Functional classification
* Enzymes > 4. Lyases > 4.1  Carbon-carbon lyases > 4.1.1  Carboxy-lyases > 4.1.1.95  this ortholog

Name of this ortholog: L-glutamyl-[BtrI acyl-carrier protein] decarboxylase
KEGG ortholog K13560
Symbol: btrK
EC: 4.1.1.95

References
* Kudo F et al. Extended sequence and functional analysis of the butirosin biosynthetic gene cluster in Bacillus circulans SANK 72073. J Antibiot (Tokyo) 58:373-9 (2005) doi:10.1038/ja.2005.47
* Kudo F and Eguchi T. Biosynthetic enzymes for the aminoglycosides butirosin and neomycin. Methods Enzymol 459:493-519 (2009) doi:10.1016/S0076-6879(09)04620-5
* Li Y et al. Biosynthesis of the unique amino acid side chain of butirosin: possible protective-group chemistry in an acyl carrier protein-mediated pathway. Chem Biol 12:665-75 (2005) doi:10.1016/j.chembiol.2005.04.010
